MNXR155381: Efflux of cerivastatin-M24 into bile

Reaction: H(+) [side 1] + ADP [side 1] + Cerivastatin-M24 [side 2] + phosphate [side 1] = ATP [side 1] + Cerivastatin-M24 [side 1] + H2O [side 1]
Mass and charge balanced. Transport between compartments.
Compounds:
- H(+) (MNXM1; mnx:PROTON), H, charge 1, SMILES [H+]
- ADP (MNXM40333; chebi:456216), C10H12N5O10P2, charge -3, SMILES NC1=NC=NC2=C1N=CN2[C@@H]1O[C@H](COP(=O)([O-])OP(=O)([O-])[O-])[C@@H](O)[C@H]1O
- Cerivastatin-M24 (MNXM744669; biggM:crvsm24), C24H29FNNaO6, charge 0, SMILES CC(C)C1=C(/C=C/C(O)CC(O)C(=O)O[Na])C(C2=CC=C(F)C=C2)=C(CO)C(C(C)CO)=N1
- phosphate (MNXM9; chebi:43474), HO4P, charge -2, SMILES [H]OP(=O)([O-])[O-]
- ATP (MNXM3; chebi:30616), C10H12N5O13P3, charge -4, SMILES NC1=NC=NC2=C1N=CN2[C@@H]1O[C@H](COP(=O)([O-])OP(=O)([O-])OP(=O)([O-])[O-])[C@@H](O)[C@H]1O
- H2O (WATER; mnx:WATER), H2O, charge 0, SMILES [H]O[H]

The same reaction in each source database:
- BiGG CRVSM24teb (Efflux of cerivastatin-M24 into bile): ADP C10H12N5O10P2 [cytosol] + H+ [cytosol] + Phosphate [cytosol] + Cerivastatin-M24 [extracellular] = ATP C10H12N5O13P3 [cytosol] + H2O H2O [cytosol] + Cerivastatin-M24 [cytosol]
